Transport [ce, erm] in Saccharomyces cerevisiae S288C
Subsystem of yeast-GEM, a genome-scale metabolic model of Saccharomyces cerevisiae S288C, version 9.1.1. It holds 60 reactions and 2 genes.

1. 1-phosphatidyl-1D-myo-inositol (1-16:0, 2-16:1) transport, ER membrane-cell envelope
   1-phosphatidyl-1D-myo-inositol (1-16:0, 2-16:1) [endoplasmic reticulum membrane] <-> 1-phosphatidyl-1D-myo-inositol (1-16:0, 2-16:1) [cell envelope]

2. 1-phosphatidyl-1D-myo-inositol (1-16:1, 2-16:1) transport, ER membrane-cell envelope
   1-phosphatidyl-1D-myo-inositol (1-16:1, 2-16:1) [endoplasmic reticulum membrane] <-> 1-phosphatidyl-1D-myo-inositol (1-16:1, 2-16:1) [cell envelope]

3. 1-phosphatidyl-1D-myo-inositol (1-18:0, 2-16:1) transport, ER membrane-cell envelope
   1-phosphatidyl-1D-myo-inositol (1-18:0, 2-16:1) [endoplasmic reticulum membrane] <-> 1-phosphatidyl-1D-myo-inositol (1-18:0, 2-16:1) [cell envelope]

4. 1-phosphatidyl-1D-myo-inositol (1-18:1, 2-16:1) transport, ER membrane-cell envelope
   1-phosphatidyl-1D-myo-inositol (1-18:1, 2-16:1) [endoplasmic reticulum membrane] <-> 1-phosphatidyl-1D-myo-inositol (1-18:1, 2-16:1) [cell envelope]

5. 1-phosphatidyl-1D-myo-inositol (1-16:0, 2-18:1) transport, ER membrane-cell envelope
   1-phosphatidyl-1D-myo-inositol (1-16:0, 2-18:1) [endoplasmic reticulum membrane] <-> 1-phosphatidyl-1D-myo-inositol (1-16:0, 2-18:1) [cell envelope]

6. 1-phosphatidyl-1D-myo-inositol (1-16:1, 2-18:1) transport, ER membrane-cell envelope
   1-phosphatidyl-1D-myo-inositol (1-16:1, 2-18:1) [endoplasmic reticulum membrane] <-> 1-phosphatidyl-1D-myo-inositol (1-16:1, 2-18:1) [cell envelope]

7. 1-phosphatidyl-1D-myo-inositol (1-18:0, 2-18:1) transport, ER membrane-cell envelope
   1-phosphatidyl-1D-myo-inositol (1-18:0, 2-18:1) [endoplasmic reticulum membrane] <-> 1-phosphatidyl-1D-myo-inositol (1-18:0, 2-18:1) [cell envelope]

8. 1-phosphatidyl-1D-myo-inositol (1-18:1, 2-18:1) transport, ER membrane-cell envelope
   1-phosphatidyl-1D-myo-inositol (1-18:1, 2-18:1) [endoplasmic reticulum membrane] <-> 1-phosphatidyl-1D-myo-inositol (1-18:1, 2-18:1) [cell envelope]

9. phosphatidylcholine (1-16:0, 2-16:1) transport, ER membrane-cell envelope
   phosphatidylcholine (1-16:0, 2-16:1) [endoplasmic reticulum membrane] <-> phosphatidylcholine (1-16:0, 2-16:1) [cell envelope]

10. phosphatidylcholine (1-16:1, 2-16:1) transport, ER membrane-cell envelope
   phosphatidylcholine (1-16:1, 2-16:1) [endoplasmic reticulum membrane] <-> phosphatidylcholine (1-16:1, 2-16:1) [cell envelope]

11. phosphatidylcholine (1-18:0, 2-16:1) transport, ER membrane-cell envelope
   phosphatidylcholine (1-18:0, 2-16:1) [endoplasmic reticulum membrane] <-> phosphatidylcholine (1-18:0, 2-16:1) [cell envelope]

12. phosphatidylcholine (1-18:1, 2-16:1) transport, ER membrane-cell envelope
   phosphatidylcholine (1-18:1, 2-16:1) [endoplasmic reticulum membrane] <-> phosphatidylcholine (1-18:1, 2-16:1) [cell envelope]

13. phosphatidylcholine (1-16:0, 2-18:1) transport, ER membrane-cell envelope
   phosphatidylcholine (1-16:0, 2-18:1) [endoplasmic reticulum membrane] <-> phosphatidylcholine (1-16:0, 2-18:1) [cell envelope]

14. phosphatidylcholine (1-16:1, 2-18:1) transport, ER membrane-cell envelope
   phosphatidylcholine (1-16:1, 2-18:1) [endoplasmic reticulum membrane] <-> phosphatidylcholine (1-16:1, 2-18:1) [cell envelope]

15. phosphatidylcholine (1-18:0, 2-18:1) transport, ER membrane-cell envelope
   phosphatidylcholine (1-18:0, 2-18:1) [endoplasmic reticulum membrane] <-> phosphatidylcholine (1-18:0, 2-18:1) [cell envelope]

16. phosphatidylcholine (1-18:1, 2-18:1) transport, ER membrane-cell envelope
   phosphatidylcholine (1-18:1, 2-18:1) [endoplasmic reticulum membrane] <-> phosphatidylcholine (1-18:1, 2-18:1) [cell envelope]

17. phosphatidylethanolamine (1-16:0, 2-16:1) transport, ER membrane-cell envelope
   phosphatidylethanolamine (1-16:0, 2-16:1) [endoplasmic reticulum membrane] <-> phosphatidylethanolamine (1-16:0, 2-16:1) [cell envelope]
   Genes: DRS2

18. phosphatidylethanolamine (1-16:1, 2-16:1) transport, ER membrane-cell envelope
   phosphatidylethanolamine (1-16:1, 2-16:1) [endoplasmic reticulum membrane] <-> phosphatidylethanolamine (1-16:1, 2-16:1) [cell envelope]
   Genes: DRS2

19. phosphatidylethanolamine (1-18:0, 2-16:1) transport, ER membrane-cell envelope
   phosphatidylethanolamine (1-18:0, 2-16:1) [endoplasmic reticulum membrane] <-> phosphatidylethanolamine (1-18:0, 2-16:1) [cell envelope]
   Genes: DRS2

20. phosphatidylethanolamine (1-18:1, 2-16:1) transport, ER membrane-cell envelope
   phosphatidylethanolamine (1-18:1, 2-16:1) [endoplasmic reticulum membrane] <-> phosphatidylethanolamine (1-18:1, 2-16:1) [cell envelope]
   Genes: DRS2

21. phosphatidylethanolamine (1-16:0, 2-18:1) transport, ER membrane-cell envelope
   phosphatidylethanolamine (1-16:0, 2-18:1) [endoplasmic reticulum membrane] <-> phosphatidylethanolamine (1-16:0, 2-18:1) [cell envelope]
   Genes: DRS2

22. phosphatidylethanolamine (1-16:1, 2-18:1) transport, ER membrane-cell envelope
   phosphatidylethanolamine (1-16:1, 2-18:1) [endoplasmic reticulum membrane] <-> phosphatidylethanolamine (1-16:1, 2-18:1) [cell envelope]
   Genes: DRS2

23. phosphatidylethanolamine (1-18:0, 2-18:1) transport, ER membrane-cell envelope
   phosphatidylethanolamine (1-18:0, 2-18:1) [endoplasmic reticulum membrane] <-> phosphatidylethanolamine (1-18:0, 2-18:1) [cell envelope]
   Genes: DRS2

24. phosphatidylethanolamine (1-18:1, 2-18:1) transport, ER membrane-cell envelope
   phosphatidylethanolamine (1-18:1, 2-18:1) [endoplasmic reticulum membrane] <-> phosphatidylethanolamine (1-18:1, 2-18:1) [cell envelope]
   Genes: DRS2

25. phosphatidyl-L-serine (1-16:0, 2-16:1) transport, ER membrane-cell envelope
   phosphatidyl-L-serine (1-16:0, 2-16:1) [endoplasmic reticulum membrane] <-> phosphatidyl-L-serine (1-16:0, 2-16:1) [cell envelope]
   Genes: NEO1

26. phosphatidyl-L-serine (1-16:1, 2-16:1) transport, ER membrane-cell envelope
   phosphatidyl-L-serine (1-16:1, 2-16:1) [endoplasmic reticulum membrane] <-> phosphatidyl-L-serine (1-16:1, 2-16:1) [cell envelope]
   Genes: NEO1

27. phosphatidyl-L-serine (1-18:0, 2-16:1) transport, ER membrane-cell envelope
   phosphatidyl-L-serine (1-18:0, 2-16:1) [endoplasmic reticulum membrane] <-> phosphatidyl-L-serine (1-18:0, 2-16:1) [cell envelope]
   Genes: NEO1

28. phosphatidyl-L-serine (1-18:1, 2-16:1) transport, ER membrane-cell envelope
   phosphatidyl-L-serine (1-18:1, 2-16:1) [endoplasmic reticulum membrane] <-> phosphatidyl-L-serine (1-18:1, 2-16:1) [cell envelope]
   Genes: NEO1

29. phosphatidyl-L-serine (1-16:0, 2-18:1) transport, ER membrane-cell envelope
   phosphatidyl-L-serine (1-16:0, 2-18:1) [endoplasmic reticulum membrane] <-> phosphatidyl-L-serine (1-16:0, 2-18:1) [cell envelope]
   Genes: NEO1

30. phosphatidyl-L-serine (1-16:1, 2-18:1) transport, ER membrane-cell envelope
   phosphatidyl-L-serine (1-16:1, 2-18:1) [endoplasmic reticulum membrane] <-> phosphatidyl-L-serine (1-16:1, 2-18:1) [cell envelope]
   Genes: NEO1

31. phosphatidyl-L-serine (1-18:0, 2-18:1) transport, ER membrane-cell envelope
   phosphatidyl-L-serine (1-18:0, 2-18:1) [endoplasmic reticulum membrane] <-> phosphatidyl-L-serine (1-18:0, 2-18:1) [cell envelope]
   Genes: NEO1

32. phosphatidyl-L-serine (1-18:1, 2-18:1) transport, ER membrane-cell envelope
   phosphatidyl-L-serine (1-18:1, 2-18:1) [endoplasmic reticulum membrane] <-> phosphatidyl-L-serine (1-18:1, 2-18:1) [cell envelope]
   Genes: NEO1

33. lignoceric acid transport, cell envelope-ER membrane
   lignoceric acid [cell envelope] <-> lignoceric acid [endoplasmic reticulum membrane]
   MetaNetX MNXR128298

34. cerotic acid transport, cell envelope-ER membrane
   cerotic acid [cell envelope] <-> cerotic acid [endoplasmic reticulum membrane]
   MetaNetX MNXR136128

35. phosphatidate (1-16:0, 2-16:1) transport, cell envelope-ER membrane
   phosphatidate (1-16:0, 2-16:1) [cell envelope] <-> phosphatidate (1-16:0, 2-16:1) [endoplasmic reticulum membrane]

36. phosphatidate (1-16:1, 2-16:1) transport, cell envelope-ER membrane
   phosphatidate (1-16:1, 2-16:1) [cell envelope] <-> phosphatidate (1-16:1, 2-16:1) [endoplasmic reticulum membrane]

37. phosphatidate (1-18:0, 2-16:1) transport, cell envelope-ER membrane
   phosphatidate (1-18:0, 2-16:1) [cell envelope] <-> phosphatidate (1-18:0, 2-16:1) [endoplasmic reticulum membrane]

38. phosphatidate (1-18:1, 2-16:1) transport, cell envelope-ER membrane
   phosphatidate (1-18:1, 2-16:1) [cell envelope] <-> phosphatidate (1-18:1, 2-16:1) [endoplasmic reticulum membrane]

39. phosphatidate (1-16:0, 2-18:1) transport, cell envelope-ER membrane
   phosphatidate (1-16:0, 2-18:1) [cell envelope] <-> phosphatidate (1-16:0, 2-18:1) [endoplasmic reticulum membrane]

40. phosphatidate (1-16:1, 2-18:1) transport, cell envelope-ER membrane
   phosphatidate (1-16:1, 2-18:1) [cell envelope] <-> phosphatidate (1-16:1, 2-18:1) [endoplasmic reticulum membrane]

41. phosphatidate (1-18:0, 2-18:1) transport, cell envelope-ER membrane
   phosphatidate (1-18:0, 2-18:1) [cell envelope] <-> phosphatidate (1-18:0, 2-18:1) [endoplasmic reticulum membrane]

42. phosphatidate (1-18:1, 2-18:1) transport, cell envelope-ER membrane
   phosphatidate (1-18:1, 2-18:1) [cell envelope] <-> phosphatidate (1-18:1, 2-18:1) [endoplasmic reticulum membrane]

43. 1-phosphatidyl-1D-myo-inositol 4-phosphate (1-16:0, 2-16:1) transport, cell envelope-ER membrane
   1-phosphatidyl-1D-myo-inositol 4-phosphate (1-16:0, 2-16:1) [cell envelope] <-> 1-phosphatidyl-1D-myo-inositol 4-phosphate (1-16:0, 2-16:1) [endoplasmic reticulum membrane]

44. 1-phosphatidyl-1D-myo-inositol 4-phosphate (1-16:1, 2-16:1) transport, cell envelope-ER membrane
   1-phosphatidyl-1D-myo-inositol 4-phosphate (1-16:1, 2-16:1) [cell envelope] <-> 1-phosphatidyl-1D-myo-inositol 4-phosphate (1-16:1, 2-16:1) [endoplasmic reticulum membrane]

45. 1-phosphatidyl-1D-myo-inositol 4-phosphate (1-18:0, 2-16:1) transport, cell envelope-ER membrane
   1-phosphatidyl-1D-myo-inositol 4-phosphate (1-18:0, 2-16:1) [cell envelope] <-> 1-phosphatidyl-1D-myo-inositol 4-phosphate (1-18:0, 2-16:1) [endoplasmic reticulum membrane]

46. 1-phosphatidyl-1D-myo-inositol 4-phosphate (1-18:1, 2-16:1) transport, cell envelope-ER membrane
   1-phosphatidyl-1D-myo-inositol 4-phosphate (1-18:1, 2-16:1) [cell envelope] <-> 1-phosphatidyl-1D-myo-inositol 4-phosphate (1-18:1, 2-16:1) [endoplasmic reticulum membrane]

47. 1-phosphatidyl-1D-myo-inositol 4-phosphate (1-16:0, 2-18:1) transport, cell envelope-ER membrane
   1-phosphatidyl-1D-myo-inositol 4-phosphate (1-16:0, 2-18:1) [cell envelope] <-> 1-phosphatidyl-1D-myo-inositol 4-phosphate (1-16:0, 2-18:1) [endoplasmic reticulum membrane]

48. 1-phosphatidyl-1D-myo-inositol 4-phosphate (1-16:1, 2-18:1) transport, cell envelope-ER membrane
   1-phosphatidyl-1D-myo-inositol 4-phosphate (1-16:1, 2-18:1) [cell envelope] <-> 1-phosphatidyl-1D-myo-inositol 4-phosphate (1-16:1, 2-18:1) [endoplasmic reticulum membrane]

49. 1-phosphatidyl-1D-myo-inositol 4-phosphate (1-18:0, 2-18:1) transport, cell envelope-ER membrane
   1-phosphatidyl-1D-myo-inositol 4-phosphate (1-18:0, 2-18:1) [cell envelope] <-> 1-phosphatidyl-1D-myo-inositol 4-phosphate (1-18:0, 2-18:1) [endoplasmic reticulum membrane]

50. 1-phosphatidyl-1D-myo-inositol 4-phosphate (1-18:1, 2-18:1) transport, cell envelope-ER membrane
   1-phosphatidyl-1D-myo-inositol 4-phosphate (1-18:1, 2-18:1) [cell envelope] <-> 1-phosphatidyl-1D-myo-inositol 4-phosphate (1-18:1, 2-18:1) [endoplasmic reticulum membrane]

51. 1-phosphatidyl-1D-myo-inositol 4,5-bisphosphate (1-16:0, 2-16:1) transport, cell envelope-ER membrane
   1-phosphatidyl-1D-myo-inositol 4,5-bisphosphate (1-16:0, 2-16:1) [cell envelope] <-> 1-phosphatidyl-1D-myo-inositol 4,5-bisphosphate (1-16:0, 2-16:1) [endoplasmic reticulum membrane]

52. 1-phosphatidyl-1D-myo-inositol 4,5-bisphosphate (1-16:1, 2-16:1) transport, cell envelope-ER membrane
   1-phosphatidyl-1D-myo-inositol 4,5-bisphosphate (1-16:1, 2-16:1) [cell envelope] <-> 1-phosphatidyl-1D-myo-inositol 4,5-bisphosphate (1-16:1, 2-16:1) [endoplasmic reticulum membrane]

53. 1-phosphatidyl-1D-myo-inositol 4,5-bisphosphate (1-18:0, 2-16:1) transport, cell envelope-ER membrane
   1-phosphatidyl-1D-myo-inositol 4,5-bisphosphate (1-18:0, 2-16:1) [cell envelope] <-> 1-phosphatidyl-1D-myo-inositol 4,5-bisphosphate (1-18:0, 2-16:1) [endoplasmic reticulum membrane]

54. 1-phosphatidyl-1D-myo-inositol 4,5-bisphosphate (1-18:1, 2-16:1) transport, cell envelope-ER membrane
   1-phosphatidyl-1D-myo-inositol 4,5-bisphosphate (1-18:1, 2-16:1) [cell envelope] <-> 1-phosphatidyl-1D-myo-inositol 4,5-bisphosphate (1-18:1, 2-16:1) [endoplasmic reticulum membrane]

55. 1-phosphatidyl-1D-myo-inositol 4,5-bisphosphate (1-16:0, 2-18:1) transport, cell envelope-ER membrane
   1-phosphatidyl-1D-myo-inositol 4,5-bisphosphate (1-16:0, 2-18:1) [cell envelope] <-> 1-phosphatidyl-1D-myo-inositol 4,5-bisphosphate (1-16:0, 2-18:1) [endoplasmic reticulum membrane]

56. 1-phosphatidyl-1D-myo-inositol 4,5-bisphosphate (1-16:1, 2-18:1) transport, cell envelope-ER membrane
   1-phosphatidyl-1D-myo-inositol 4,5-bisphosphate (1-16:1, 2-18:1) [cell envelope] <-> 1-phosphatidyl-1D-myo-inositol 4,5-bisphosphate (1-16:1, 2-18:1) [endoplasmic reticulum membrane]

57. 1-phosphatidyl-1D-myo-inositol 4,5-bisphosphate (1-18:0, 2-18:1) transport, cell envelope-ER membrane
   1-phosphatidyl-1D-myo-inositol 4,5-bisphosphate (1-18:0, 2-18:1) [cell envelope] <-> 1-phosphatidyl-1D-myo-inositol 4,5-bisphosphate (1-18:0, 2-18:1) [endoplasmic reticulum membrane]

58. 1-phosphatidyl-1D-myo-inositol 4,5-bisphosphate (1-18:1, 2-18:1) transport, cell envelope-ER membrane
   1-phosphatidyl-1D-myo-inositol 4,5-bisphosphate (1-18:1, 2-18:1) [cell envelope] <-> 1-phosphatidyl-1D-myo-inositol 4,5-bisphosphate (1-18:1, 2-18:1) [endoplasmic reticulum membrane]

59. zymosteryl palmitoleate transport, ER membrane-cell envelope
   zymosteryl palmitoleate [endoplasmic reticulum membrane] <-> zymosteryl palmitoleate [cell envelope]

60. zymosteryl oleate transport, ER membrane-cell envelope
   zymosteryl oleate [endoplasmic reticulum membrane] <-> zymosteryl oleate [cell envelope]